Protein: TPPP (tubulin polymerization promoting protein)
Species: Homo sapiens
Database: PhosphoSitePlus regulatory sites
Protein type: Cytoskeletal
UniProt: O94811

Modified sites with a known effect (5):
- S18 phosphorylation: ANRTPPKsPGDPSKD | process: cytoskeletal reorganization | note: ERK2 phosphorylation of TPPP induces formation of tubulin assemblies. | PMID 17693641
- S32 phosphorylation: DRAAKRLsLESEGAG | function: acetylation; phosphorylation | process: transcription, induced | note: decreases B-Catennin phosphorylation and acetylation and induces its expression | PMID 23727580
- S107 phosphorylation: FSKIKGKsCRTITFE | domain p25-alpha | function: acetylation; phosphorylation | process: transcription, induced | note: decreases B-Catennin phosphorylation and acetylation and induces its expression | PMID 23727580
- S159 phosphorylation: SGVTKAIsSPTVSRL | domain p25-alpha | function: acetylation; phosphorylation | process: transcription, induced | note: decreases B-Catennin phosphorylation and acetylation and induces its expression | PMID 23727580
- S160 phosphorylation: GVTKAISsPTVSRLT | domain p25-alpha | process: cytoskeletal reorganization | note: ERK2 phosphorylation of TPPP induces formation of tubulin assemblies. | PMID 17693641
